Flavonoid biosynthesis in Arabidopsis thaliana
Subsystem of OptFlux repository model AraGEM, a genome-scale metabolic model of Arabidopsis thaliana. It holds 47 reactions and 18 genes.

1. chalcone and stilbene synthase family protein (R01613_c), EC 2.3.1.74
   p-Coumaroyl-CoA + 3 Malonyl-CoA => Isosalipurpol + 4 CoA_c + 3 CO2_c  (cytosol)
   Genes: LAP6 [AT1G02050] or TT4 [AT5G13930]

2. naringenin 3-dioxygenase / flavanone 3-hydroxylase (F3H) (R02444_c), EC 1.14.11.9
   Naringenin + 2-Oxoglutarate_c + Oxygen_c => Dihydrokaempferol + Succinate_c + CO2_c  (cytosol)
   Genes: F3H [AT3G51240]

3. dihydroflavonol 4-reductase (dihydrokaempferol 4-reductase) (DFR) (R03123_c), EC 1.1.1.219
   Dihydrokaempferol + NADPH + H+_c => cis-3,4-Leucopelargonidin + NADP+  (cytosol)
   Genes: DFR [AT5G42800]

4. leucoanthocyanidin dioxygenase, putative / anthocyanidin synthase, putative (R04276_c), EC 1.14.11.19
   cis-3,4-Leucopelargonidin + 2-Oxoglutarate_c + Oxygen_c => Pelargonidin + Succinate_c + CO2_c + 2 H2O_c  (cytosol)
   Genes: AT4G22870 or LDOX [AT4G22880]

5. UDP-glucoronosyl/UDP-glucosyl transferase family protein (R06534_c), EC 2.4.1.115
   Pelargonidin + UDP-glucose => Pelargonidin 3-O-glucoside + UDP  (cytosol)

6. dihydroflavonol 4-reductase (dihydrokaempferol 4-reductase) family (BAN) (R06541_c), EC 1.3.1.77
   Pelargonidin + 2 NADP+ => (-)-Epiafzelechin + 2 NADPH + H+_c  (cytosol)
   Genes: BAN [AT1G61720]

7. cytochrome P450 75A5 / flavonoid 3'-monooxygenase / flavonoid 3'-hydroxylase (F3'H) (F3'5'H) (TT7) (R02442_c), EC 1.14.13.88
   Naringenin + NADPH + H+_c + Oxygen_c => Eriodictyol + NADP+ + H2O_c  (cytosol)

8. naringenin 3-dioxygenase / flavanone 3-hydroxylase (F3H) (R03640_c), EC 1.14.11.9
   Eriodictyol + 2-Oxoglutarate_c + Oxygen_c => Taxifolin + Succinate_c + CO2_c  (cytosol)
   Genes: F3H [AT3G51240]

9. flavonol synthase 1 (FLS1) (R02160_c), EC 1.14.11.23
   Taxifolin + 2-Oxoglutarate_c + Oxygen_c => Quercetin + Succinate_c + CO2_c + H2O_c  (cytosol)
   Genes: FLS1 [AT5G08640] or FLS3 [AT5G63590]

10. O-methyltransferase 1 (R02157_c), EC 2.1.1.76
   S-Adenosyl-L-methionine + Quercetin => S-Adenosyl-L-homocysteine + 3',4',5,7-Tetrahydroxy-3-methoxyflavone  (cytosol)
   Genes: OMT1 [AT5G54160]

11. UDP-glucoronosyl/UDP-glucosyl transferase family protein (R02158_c), EC 2.4.1.91
   UDP-glucose + Quercetin => UDP + Quercetin 3-O-glucoside  (cytosol)
   Genes: UGT78D2 [AT5G17050]

12. dihydroflavonol 4-reductase (dihydrokaempferol 4-reductase) (DFR) (R03636_c), EC 1.1.1.219
   Taxifolin + NADPH => Leucocyanidin + NADP+  (cytosol)
   Genes: DFR [AT5G42800]

13. leucoanthocyanidin dioxygenase, putative / anthocyanidin synthase, putative (R05036_c), EC 1.14.11.19
   Leucocyanidin + 2-Oxoglutarate_c + Oxygen_c => Cyanidin + Succinate_c + CO2_c + 2 H2O_c  (cytosol)
   Genes: AT4G22870 or LDOX [AT4G22880]

14. UDP-glucoronosyl/UDP-glucosyl transferase family protein (R06535_c), EC 2.4.1.115
   Cyanidin + UDP-glucose => Cyanidin 3-O-glucoside + UDP  (cytosol)

15. dihydroflavonol 4-reductase (dihydrokaempferol 4-reductase) family (BAN) (R06542_c), EC 1.3.1.77
   Cyanidin + 2 NADP+ => (-)-Epicatechin + 2 NADPH + H+_c  (cytosol)
   Genes: BAN [AT1G61720]

16. dihydroflavonol 4-reductase (dihydrokaempferol 4-reductase) (DFR) (R04901_c), EC 1.1.1.234
   Eriodictyol + NADPH + H+_c => cis-3,4-leucopelargonidin:NADP+ 4-oxidoreductase; Luteoforol + NADP+  (cytosol)

17. dihydroflavonol 4-reductase (dihydrokaempferol 4-reductase) (DFR) (R05038_c), EC 1.1.1.219
   Dihydromyricetin + NADPH + H+_c => Leucodelphinidin + NADP+  (cytosol)
   Genes: DFR [AT5G42800]

18. leucoanthocyanidin dioxygenase, putative / anthocyanidin synthase, putative (R05037_c), EC 1.14.11.19
   Leucodelphinidin + 2-Oxoglutarate_c + Oxygen_c => Delphinidin + Succinate_c + CO2_c + 2 H2O_c  (cytosol)
   Genes: AT4G22870 or LDOX [AT4G22880]

19. UDP-glucoronosyl/UDP-glucosyl transferase family protein (R06536_c), EC 2.4.1.115
   Delphinidin + UDP-glucose => Delphinidin 3-O-glucoside + UDP  (cytosol)

20. dihydroflavonol 4-reductase (dihydrokaempferol 4-reductase) family (BAN) (R06543_c), EC 1.3.1.77
   Delphinidin + 2 NADP+ => (-)-Epigallocatechin + 2 NADPH + H+_c  (cytosol)
   Genes: BAN [AT1G61720]

21. cytochrome P450 75A5 / flavonoid 3'-monooxygenase / flavonoid 3'-hydroxylase (F3'H) (F3'5'H) (TT7) (R06537_c), EC 1.14.13.21
   Apigenin + NADPH + H+_c + Oxygen_c => Luteolin + NADP+ + H2O_c  (cytosol)
   Genes: TT7 [AT5G07990]

22. cytochrome P450 75A5 / flavonoid 3'-monooxygenase / flavonoid 3'-hydroxylase (F3'H) (F3'5'H) (TT7) (R06538_c), EC 1.14.13.21
   Kaempferol + NADPH + H+_c + Oxygen_c => Quercetin + NADP+ + H2O_c  (cytosol)
   Genes: TT7 [AT5G07990]

23. dihydroflavonol 4-reductase (dihydrokaempferol 4-reductase) (DFR) (R06610_c), EC 1.1.1.234
   Naringenin + NADPH + H+_c => Apiforol + NADP+  (cytosol)

24. TT7 (TRANSPARENT TESTA 7); flavonoid 3'-monooxygenase/ oxygen binding (R08002_c), EC 1.14.13.21
   Liquiritigenin + NADPH + H+_c + Oxygen_c => Butin + NADP+ + H2O_c  (cytosol)
   Genes: TT7 [AT5G07990]

25. F3H (TRANSPARENT TESTA 6); naringenin 3-dioxygenase (R07997_c), EC 1.14.11.9
   Butin + 2-Oxoglutarate_c + Oxygen_c => Fustin + Succinate_c + CO2_c  (cytosol)
   Genes: F3H [AT3G51240]

26. DFR (DIHYDROFLAVONOL 4-REDUCTASE); dihydrokaempferol 4-reductase (R07999_c), EC 1.1.1.219
   Fustin + NADPH + H+_c => Fisetinidol-4beta-ol + NADP+  (cytosol)
   Genes: DFR [AT5G42800]

27. TT7 (TRANSPARENT TESTA 7); flavonoid 3'-monooxygenase/ oxygen binding (R08032_c), EC 1.14.13.21
   Garbanzol + NADPH + H+_c + Oxygen_c => Fustin + NADP+ + H2O_c  (cytosol)
   Genes: TT7 [AT5G07990]

28. DFR (DIHYDROFLAVONOL 4-REDUCTASE); dihydrokaempferol 4-reductase (R07998_c), EC 1.1.1.219
   Garbanzol + NADPH + H+_c => 5-Deoxyleucopelargonidin + NADP+  (cytosol)
   Genes: DFR [AT5G42800]

29. leucoanthocyanidin dioxygenase, putative / anthocyanidin synthase, putative (R05723_c), EC 1.14.11.19
   Leucocyanidin + 2-Oxoglutarate_c + Oxygen_c => Taxifolin + Succinate_c + CO2_c + H2O_c  (cytosol)
   Genes: AT4G22870 or LDOX [AT4G22880]

30. leucoanthocyanidin dioxygenase, putative / anthocyanidin synthase, putative (R06540_c), EC 1.14.11.19
   cis-3,4-Leucopelargonidin + 2-Oxoglutarate_c + Oxygen_c => Dihydrokaempferol + Succinate_c + CO2_c + H2O_c  (cytosol)
   Genes: AT4G22870 or LDOX [AT4G22880]

31. cytochrome P450 75A5 / flavonoid 3'-monooxygenase / flavonoid 3'-hydroxylase (F3'H) (F3'5'H) (TT7) (R03124_c), EC 1.14.13.88
   Dihydrokaempferol + Oxygen_c + NADPH => Taxifolin + NADP+ + H2O_c  (cytosol)

32. flavonol synthase 1 (FLS1) (R03126_c), EC 1.14.11.23
   Dihydrokaempferol + 2-Oxoglutarate_c + Oxygen_c => Kaempferol + Succinate_c + CO2_c + H2O_c  (cytosol)
   Genes: FLS1 [AT5G08640] or FLS3 [AT5G63590]

33. O-methyltransferase 1 (R05035_c), EC 2.1.1.76
   S-Adenosyl-L-methionine + Kaempferol => S-Adenosyl-L-homocysteine + 3-Methoxyapigenin  (cytosol)
   Genes: OMT1 [AT5G54160]

34. UDP-glucoronosyl/UDP-glucosyl transferase family protein (R06611_c), EC 2.4.1.91
   Kaempferol + UDP-glucose => Kaempferol 3-O-glucoside + UDP  (cytosol)
   Genes: UGT78D2 [AT5G17050]

35. chalcone-flavanone isomerase / chalcone isomerase (CHI) (R02446_c), EC 5.5.1.6
   Naringenin => Isosalipurpol  (cytosol)
   Genes: TT5 [AT3G55120] or AT5G66220

36. naringenin 3-dioxygenase / flavanone 3-hydroxylase (F3H) (R05039_c), EC 1.14.11.9
   Pentahydroxyflavanone + 2-Oxoglutarate_c + Oxygen_c => Dihydromyricetin + Succinate_c + CO2_c  (cytosol)
   Genes: F3H [AT3G51240]

37. flavonol synthase 1 (FLS1) (R06539_c), EC 1.14.11.23
   Dihydromyricetin + 2-Oxoglutarate_c + Oxygen_c => Myricetin + Succinate_c + CO2_c + H2O_c  (cytosol)
   Genes: FLS1 [AT5G08640] or FLS3 [AT5G63590]

38. chalcone and stilbene synthase family protein (R06568_c), EC 1.3.1.-
   p-Coumaroyl-CoA => Isoliquiritigenin  (cytosol)
   Genes: AT1G74470 or AT1G75280 or CER10 [AT3G55360] or PRR2 [AT4G13660]

39. chalcone-flavanone isomerase / chalcone isomerase (CHI) (R06556_c), EC 5.5.1.6
   Isoliquiritigenin <=> Liquiritigenin  (cytosol)
   Genes: TT5 [AT3G55120] or AT5G66220

40. F3H (TRANSPARENT TESTA 6); naringenin 3-dioxygenase (R07996_c), EC 1.14.11.9
   Liquiritigenin + 2-Oxoglutarate_c + Oxygen_c => Garbanzol + Succinate_c + CO2_c  (cytosol)
   Genes: F3H [AT3G51240]

41. chalcone and stilbene synthase family protein (R07987_c), EC 2.3.1.74
   Cinnamoyl-CoA + 3 Malonyl-CoA => Pinocembrin chalcone + 4 CoA_c + 3 CO2_c  (cytosol)
   Genes: LAP6 [AT1G02050] or TT4 [AT5G13930]

42. A11/CFI/TT5 (TRANSPARENT TESTA 5); chalcone isomerase (R07990_c), EC 5.5.1.6
   Pinocembrin chalcone => Pinocembrin  (cytosol)
   Genes: TT5 [AT3G55120] or AT5G66220

43. F3H (TRANSPARENT TESTA 6); naringenin 3-dioxygenase (R07993_c), EC 1.14.11.9
   Pinocembrin + 2-Oxoglutarate_c + Oxygen_c => Pinobanksin + Succinate_c + CO2_c  (cytosol)
   Genes: F3H [AT3G51240]

44. FLS (FLAVONOL SYNTHASE) (R08082_c), EC 1.14.11.23
   Pinobanksin + 2-Oxoglutarate_c + Oxygen_c => Galangin + Succinate_c + CO2_c + H2O_c  (cytosol)
   Genes: FLS1 [AT5G08640] or FLS3 [AT5G63590]

45. chalcone and stilbene synthase family protein (R07988_c), EC 2.3.1.74
   Caffeoyl-CoA + 3 Malonyl-CoA => Eriodictyol chalcone + 4 CoA_c + 3 CO2_c  (cytosol)
   Genes: LAP6 [AT1G02050] or TT4 [AT5G13930]

46. chalcone and stilbene synthase family protein (R07989_c), EC 2.3.1.74
   Feruloyl-CoA + 3 Malonyl-CoA => Homoeriodictyol chalcone + 4 CoA_c + 3 CO2_c  (cytosol)
   Genes: LAP6 [AT1G02050] or TT4 [AT5G13930]

47. A11/CFI/TT5 (TRANSPARENT TESTA 5); chalcone isomerase (R07995_c), EC 5.5.1.6
   Butein => Butin  (cytosol)
   Genes: TT5 [AT3G55120] or AT5G66220

Genes: LAP6, TT4, OMT1, UGT78D2, FLS1, FLS3, F3H, TT5, AT5G66220, DFR, AT4G22870, LDOX, TT7, BAN, AT1G74470, AT1G75280, CER10, PRR2